Compound: Antibiotic G-418
KEGG compound C17703
Also called: G418; Geneticin

Properties
- Formula: C20H40N4O10
- Exact mass: 496.2744
- Mol weight: 496.55

Reactions
- Methylcobalamin + Gentamicin X2 + S-Adenosyl-L-methionine <=> Vitamin B12 + Antibiotic G-418 + 5'-Deoxyadenosine + L-Methionine (R11294, EC 2.1.1.390, 2.1.1.-)
- Antibiotic G-418 + FAD <=> 6'-Oxo-G418 + FADH2 (R11296)
- Gentamicin X2 + 2 S-Adenosyl-L-methionine + Reduced acceptor <=> Antibiotic G-418 + 5'-Deoxyadenosine + L-Methionine + S-Adenosyl-L-homocysteine + Acceptor (R13180, EC 2.1.1.390)

Pathways
- Neomycin, kanamycin and gentamicin biosynthesis (map00524)
- Biosynthesis of secondary metabolites (map01110)

Cross-references
- CAS: 49863-47-0
- PubChem: 96024033
- ChEBI: 42768
- KNApSAcK: C00018398
- PDB-CCD: GET[PDBj]
- J-GLOBAL: J147.239I
